MNXR193036: reaction in the MetaNetX namespace

Reaction: UDP (MNXM1102128) + beta-D-Glc-(1->3)-alpha-D-Gal-PP-Und (MNXM1132304) + H(+) (MNXM1) = UDP-alpha-D-glucose (MNXM1364019) + alpha-D-Gal-PP-Und (MNXM1371468)
Mass and charge balanced.
Compounds:
- UDP (MNXM1102128; chebi:58223), C9H11N2O12P2, charge -3, SMILES O=C1C=CN([C@@H]2O[C@H](COP(=O)([O-])OP(=O)([O-])[O-])[C@@H](O)[C@H]2O)C(=O)N1
- beta-D-Glc-(1->3)-alpha-D-Gal-PP-Und (MNXM1132304; metacycM:CPD-23223), C67H110O17P2, charge -2, SMILES C/C=C(/C)CC/C=C(/C)CC/C=C(/C)CC/C=C(/C)CC/C=C(/C)CC/C=C(/C)CC/C=C(/C)CC/C=C(/C)CC/C=C(\C)CC/C=C(\C)CC/C=C(\C)COP(=O)([O-])OP(=O)([O-])O[C@H]1O[C@H](CO)[C@H](O)[C@H](O[C@@H]2O[C@H](CO)[C@@H](O)[C@H](O)[C@H]2O)[C@H]1O
- H(+) (MNXM1; mnx:PROTON), H, charge 1, SMILES [H+]
- UDP-alpha-D-glucose (MNXM1364019; chebi:58885), C15H22N2O17P2, charge -2, SMILES O=C1C=CN([C@@H]2O[C@H](COP(=O)([O-])OP(=O)([O-])O[C@H]3O[C@H](CO)[C@@H](O)[C@H](O)[C@H]3O)[C@@H](O)[C@H]2O)C(=O)N1
- alpha-D-Gal-PP-Und (MNXM1371468; metacycM:CPD-191), C61H100O12P2, charge -2, SMILES C/C=C(/C)CC/C=C(/C)CC/C=C(/C)CC/C=C(/C)CC/C=C(/C)CC/C=C(/C)CC/C=C(/C)CC/C=C(/C)CC/C=C(\C)CC/C=C(\C)CC/C=C(\C)COP(=O)([O-])OP(=O)([O-])O[C@H]1O[C@H](CO)[C@H](O)[C@H](O)[C@H]1O
EC numbers: 2.4.1

The same reaction in each source database:
- MetaCyc RXN-21322: UDP-alpha-D-glucose + alpha-D-Gal-PP-Und => beta-D-Glc-(1->3)-alpha-D-Gal-PP-Und + UDP + H+
